Organism: Homo sapiens
Category: Drug Action

## Compounds and other labels in the diagram
Montelukast

Pathway: Montelukast Drug Metabolism Action Pathway (PW144593)